Organism: Saccharomyces cerevisiae S288C
EC: 1.8.3.2
Location: Endoplasmic reticulum membrane; Single-pass type III membrane protein; Lumenal side
General function: Involved in thiol oxidase activity
Specific function: FAD-dependent sulfhydryl oxidase that catalyzes disulfide bond formation in the endoplasmic reticulum lumen in parallel to ERO1

Metabolites:
Hydrogen peroxide; oxygen

Gene Ontology:
Function: oxidoreductase activity; oxidoreductase activity, acting on a sulfur group of donors; oxidoreductase activity, acting on a sulfur group of donors, oxygen as acceptor; thiol oxidase activity; catalytic activity
Process: metabolic process; oxidation reduction

References:
PMID 9169875, PMID 9483805, PMID 11313344, PMID 11584268, PMID 14562106, PMID 11740506

Protein: FAD-linked sulfhydryl oxidase ERV2 (ERV2, YPR037C, UniProt Q12284)